MNXR103740: RE2864

Reaction: 4-hydroperoxy-H4-neuroprostane = 4-hydroxy-D4-neuroprostane + H2O
Not balanced or not checked.
Compounds:
- 4-hydroperoxy-H4-neuroprostane (MNXM163681; biggM:CE6444), C22H31O6, charge -1, SMILES CC/C=C\C/C=C\CC=CC[C@@H]1C2CC(OO2)[C@H]1C=CC(CCC(=O)[O-])OO
- 4-hydroxy-D4-neuroprostane (MNXM735066; chebi:174983), C22H32O5, charge 0, SMILES CC/C=C\C/C=C\C/C=C\CC1C(=O)CC(O)C1/C=C/C(O)CCC(=O)O
- H2O (WATER; mnx:WATER), H2O, charge 0, SMILES [H]O[H]

The same reaction in each source database:
- BiGG RE2864C (RE2864): H2O H2O + 4-hydroxy-D4-neuroprostane = 2 H+ + 4-hydroperoxy-H4-neuroprostane
